Subunit: DIS3L2
Organism: Homo sapiens

Complexes listed under this subunit:
1. degradosome: DIS3L2, SUPV3L1, HELZ2 [Compleat; PMID 12426313]